HTRA2 (HtrA serine peptidase 2)
Homo sapiens, PhosphoSitePlus regulatory sites

Protein type: EC 3.4.21.108; Membrane protein, integral; Mitochondrial; Protease
UniProt: O43464

Modified sites with a known effect (2):
- S142 phosphorylation: VPSPPPAsPRSQYNF | domain Peptidase_M50 | function: enzymatic activity, induced | process: carcinogenesis, inhibited; cytoskeletal reorganization | note: phosphorylation of this site activates beta actin cleavage and decreases F actin presence in the cytosol | PMID 17906618; 24662565
- S212 phosphorylation: RVRVRLLsGDTYEAV | domain Peptidase_M50; Trypsin_2 | function: intracellular localization; enzymatic activity, inhibited | process: apoptosis, induced | PMID 17311912
